MNXR192728: reaction in the MetaNetX namespace

Reaction: Aryl-carrier protein (MNXM1133732) + N(1)-(3,4-dihydroxybenzoyl)-N(8)-citryl-spermidine (MNXM12409) = 3,4-Dihydroxybenzoyl-[aryl-carrier protein] (MNXM1133733) + N(8)-citryl-spermidine (MNXM8916)
Not balanced or not checked.
Compounds:
- Aryl-carrier protein (MNXM1133732; keggC:C20665), H4S*, charge 0, SMILES [H]S[*]([H])([H])[H]
- N(1)-(3,4-dihydroxybenzoyl)-N(8)-citryl-spermidine (MNXM12409; chebi:149593), C20H28N3O9, charge -1, SMILES O=C([O-])CC(O)(CC(=O)NCCCC[NH2+]CCCNC(=O)C1=CC=C(O)C(O)=C1)C(=O)[O-]
- 3,4-Dihydroxybenzoyl-[aryl-carrier protein] (MNXM1133733; keggC:C20883), C7H5O3S*, charge 0, SMILES [*]SC(=O)C1=CC(O)=C(O)C=C1
- N(8)-citryl-spermidine (MNXM8916; chebi:149586), C13H25N3O6, charge 0, SMILES [NH3+]CCC[NH2+]CCCCNC(=O)CC(O)(CC(=O)[O-])C(=O)[O-]

The same reaction in each source database:
- KEGG R12597: N-Citryl-spermidine + 3,4-Dihydroxybenzoyl-[aryl-carrier protein] <=> N1-(3,4-Dihydroxybenzoyl)-N8-citryl spermidine + Aryl-carrier protein
